Il1rl2: innate immunity interactions
Curated in InnateDB. Organism: Mus musculus.

- Il1f6 physically associates with Il1rl2 (physical association). fluorescence technology, pro-B cell, peripheral blood, PMID 14734551
- Il1f8 physically associates with Il1rl2 (physical association). fluorescence technology, pro-B cell, peripheral blood, PMID 14734551
- Il1f9 physically associates with Il1rl2 (physical association). fluorescence technology, pro-B cell, peripheral blood, PMID 14734551